RHEA:88079: 2-(9Z-octadecenoyl)-sn-glycero-3-phosphocholine + (4Z,7Z,10Z,13Z,16Z,19Z)-docosahexaenoyl-CoA = 1-(4Z,7Z,10Z,13Z,16Z,19Z)-docosahexaenoyl-2-(9Z-octadecenoyl)-sn-glycero-3-phosphocholine + CoA

Participants:
- 2-(9Z-octadecenoyl)-sn-glycero-3-phosphocholine [2-oleoyl-sn-glycero-3-phosphocholine]: CHEBI:76071; formula C26H52NO7P, charge 0; SMILES CCCCCCCC/C=C\CCCCCCCC(=O)O[C@H](CO)COP(=O)([O-])OCC[N+](C)(C)C
- (4Z,7Z,10Z,13Z,16Z,19Z)-docosahexaenoyl-CoA [(4Z,7Z,10Z,13Z,16Z,19Z)-docosahexaenoyl-CoA(4−)]: CHEBI:74298; formula C43H62N7O17P3S, charge -4; SMILES CC/C=C\C/C=C\C/C=C\C/C=C\C/C=C\C/C=C\CCC(=O)SCCNC(=O)CCNC(=O)[C@H](O)C(C)(C)COP(=O)([O-])OP(=O)([O-])OC[C@H]1O[C@@H](n2cnc3c(N)ncnc32)[C@H](O)[C@@H]1OP(=O)([O-])[O-]
- 1-(4Z,7Z,10Z,13Z,16Z,19Z)-docosahexaenoyl-2-(9Z-octadecenoyl)-sn-glycero-3-phosphocholine [1-cervonoyl-2-oleoyl-sn-glycero-3-phosphocholine]: CHEBI:747410; formula C48H82NO8P, charge 0
- CoA [coenzyme A(4−)]: CHEBI:57287; formula C21H32N7O16P3S, charge -4; SMILES CC(C)(COP(=O)([O-])OP(=O)([O-])OC[C@H]1O[C@@H](n2cnc3c(N)ncnc32)[C@H](O)[C@@H]1OP(=O)([O-])[O-])[C@@H](O)C(=O)NCCC(=O)NCCS
Status: approved, chemically balanced.
Specific form of: a 2-acyl-sn-glycero-3-phosphocholine + an acyl-CoA = a 1,2-diacyl-sn-glycero-3-phosphocholine + CoA (RHEA:10332)

Literature: PMID:41740885
